A biosynthetic gene cluster
Organism: Pseudomonas savastanoi pv. glycinea (NCBI taxon 318)
Biosynthetic class: NRPS, Type I
Locus: AY391839.1
Annotation: completeness unknown, quality questionable.

Genes, in cluster order
- AAQ93482.1 (76 aa, + strand): CmaD. predicted role: biosynthetic, additional; domain order PP-binding
- AAQ93483.1 (282 aa, + strand): CmaE. predicted role: biosynthetic, additional; domains PF00561
- AAQ93484.1 (595 aa, + strand): CmaA. predicted role: biosynthetic; domain order AMP-binding - PP-binding
- AAQ93485.1 (309 aa, + strand): CmaB. predicted role: biosynthetic, additional; domains PhyH
- AAQ93486.1 (140 aa, + strand): CmaC
- AAQ93487.1 (253 aa, + strand): CmaT. predicted role: biosynthetic, additional; domain order Thioesterase
- AAQ93488.1 (78 aa, + strand): alanyl tRNA synthetase related protein
- AAQ93489.1 (203 aa, + strand): CmaU

Assembly line
Module Unk01 on AAQ93484.1 (NRPS type1): adenylation selecting allo-isoleucine [Structure-based inference; ATP-PPi exchange assay; Radio labelling]

References: PMID 14679222

This cluster makes coronatine (MIBiG BGC0000328).

Compounds
- coronatine: C18H25NO4, 319.1784 Da; SMILES CCC1CC1(NC(=O)C1=CC(CC)CC2C1CCC2=O)C(O)=O; bioactivity: phytotoxic; database ids npatlas:NPA07302, pubchem:91681